Pathway: glycolysis
Organism: Nicotiana plumbaginifolia (Leadwort-leaved tobacco) (Tex-Mex tobacco)

Class: Carbohydrate degradation

Sub-pathway: D-glyceraldehyde 3-phosphate from glycerone phosphate
Step 1 of 1: Triosephosphate isomerase, cytosolic, UniProt P19118, EC 5.3.1.1
  D-glyceraldehyde 3-phosphate = dihydroxyacetone phosphate [RHEA:18585]
  Location: Cytoplasm
  Evidence for the pathway: by sequence model
